# STEAP1
Organism: Homo sapiens

Complexes listed under this subunit:
- STEAP1 x3 [PDB; PDB:8ucd, PDB:6y9b]